SynGO synapse annotation of Pak
Organism: Drosophila melanogaster
Type: Gene Ontology causal activity model
Rationale: Fig.8: "Synaptic localization of Dlg is decreased in dock and Pak mutants" Abstract: "Here, we demonstrate that Pak signaling diverges into two independent, genetically separable signaling pathways that are capable of coordinating glutamate receptor abundance with the formation of SSR at the Drosophila NMJ. One pathway regulates glutamate receptor abundance. Within this pathway, Pak activity is specified by a required interaction with the adaptor protein Dreadlocks (Dock; Nck homolog), which we demonstrate is a synaptic protein at the Drosophila NMJ. A second Pak-signaling pathway controls the synaptic abundance of Dlg and the elaboration of SSR. Pak activity within this signaling pathway is independent of Dock function and requires an intact kinase domain.". Experimental description: Pak6 mutants and w1118 (WT) for first-instar experiments and yw for third-instar experiments were used.
Gene products: Pak

Annotated activities:
1. activity of Pak [knockout, wide-field fluorescence microscopy: PMID 15295021]
   part of: regulation of neurotransmitter receptor localization to postsynaptic specialization membrane (occurs in neuromuscular junction) [PMID 15295021]